Effect of leonurine on central nervous system diseases
Leonurine, a potential drug for the treatment of cardiovascular system and central nervous system diseases. Lu Huang, et al. Brain Behav. 2021 Feb;11(2):e01995. PMC7882174, F3

Potential effect of leonurine on central nervous system diseases. It has a strong protective effect on the brain through a wide range of mechanisms. In ischemic stroke, leonurine has a good inhibitory effect on oxidative stress by regulating HDAC4/NOX4/MMP‐9 signal pathway through antioxidant activity. In traumatic brain injury, leonurine can improve brain injury through the mechanism of anti‐apoptosis and antioxidation. In Alzheimer's disease, leonurine can inhibit the overactivation of microglia and reduce the expression of inflammatory cytokines NO, TNF‐α, IL‐1β, and IL‐6, which has obvious anti‐inflammatory effects. In Parkinson's disease, leonurine plays an important role in antioxidant stress, increases the ratio of Bcl‐2/Bax, and has neuroprotective effect. In depression, leonurine alleviates depression by inhibiting the activation of NF‐κB signal pathway and increasing the levels of 5‐HT, NE, and DA. In multiple sclerosis, leonurine reduces inflammation and myelin damage in the central nervous system by inhibiting the recruitment of autoimmune T cells to the central nervous system
